Text mining of the figure suggests these Homo sapiens genes: ALB, C7, CD59, C8A, APCS, MASP2, VTN, F11, CRP, FCN1, C2, DCN, ELANE, CFH, C4BPB, PLG, TXN, F10, CALR, FGB, FGA, PROS1, CD2, F13A1, CS, LRP2, TLR2, CD46, CFI, FGG, CFHR1, ARRB2, WAS, PRKCA, PRKACA
Text mining of the figure suggests these Mus musculus genes: Alb, C7, C8a, Apcs, Masp2, Vtn, cir, F11, Crp, C2, Dcn, Elane, Cfh, Plg, F10, Calr, Fgb, Fga, Pros1, Cd2, F13a1, Cs, Lrp2, Tlr2, Cd46, Cfi, Fgg, Cfhr1, Arrb2, Was, Prkca, Prkaca

Caption: Complement lectin pathway activation. The diagram shows the zoom-in of the immune system enrichment results mapped as a network. Nodes and edges represent, respectively, the proteins and their interaction in the pathway of complement lectin activation. The color intensity of each protein (node) indicates the fold change increment in the urinary exosome fraction of MSK (red) versus ICN (blue) patients and the node size is representative of their p-value. The gray nodes represent unidentified proteins (circle) and protein complexes (diamonds) in the lectin pathway. The hexagons indicate the three proteins that maximize the discrimination between ICN and MSK samples as highlighted by the combined use of univariate/multivariate statistical analysis and machine learning algorithms.
Paper: Proteomic Analysis of Urinary Extracellular Vesicles Reveals a Role for the Complement System in Medullary Sponge Kidney Disease. Maurizio Bruschi, et al. Int J Mol Sci. 2019 Nov;20(21):5517. PMC6862015, F5
Pathway figure: Complement lectin pathway activation
